High conductance calcium-activated potassium channel, MAXI-K channel (UniProt Q9TS86, BMDBP02668)

Organism: Bos taurus
Type: enzyme

Associated metabolites
Potassium